MNXR135227: Dolichyl-D-xylosyl-phosphate:protein D-xylosyltransferase

Reaction: dolichyl phosphate + D-Xylosylprotein = Protein + Dolichyl D-xylosyl phosphate
Not balanced or not checked.
Compounds:
- dolichyl phosphate (MNXM1107957; chebi:16214), C25H45O4P, charge 0, SMILES CC(C)=CCC/C(C)=C/CC/C(C)=C/CC/C(C)=C\CCC(C)CCOP(=O)(O)O
- D-Xylosylprotein (MNXM726726; seedM:cpd12092), C9H14N2O7*2, charge 0, SMILES [*]NC(=O)[C@H](CO[C@@H]1OC[C@@H](O)[C@H](O)[C@H]1O)NC([*])=O
- Protein (MNXM733324; seedM:cpd11463)
- Dolichyl D-xylosyl phosphate (MNXM735390; seedM:cpd11821)
EC numbers: 2.4.2.33 (dolichyl-xylosyl-phosphate--protein xylosyltransferase)

The same reaction in each source database:
- ModelSEED rxn06363 (Dolichyl-D-xylosyl-phosphate:protein D-xylosyltransferase): Protein + Dolichyl D-xylosyl phosphate = H+ + Dolichyl phosphate + D-Xylosylprotein
